Curated chemical-gene interactions, Comparative Toxicogenomics Database
Organism: Mus musculus

The compound results in decreased expression of mRNA:
- Amh, Bcl2, Cdh2, Hsd3b2, Ocln, Tesmin, Vim (PMID 32741894)

The compound results in decreased expression of protein:
- Amh, Bcl2, Cdh2, Hsd3b1, Ocln, Tesmin, Vim (PMID 32741894)

The compound results in increased expression of protein:
- Bax, Casp3, Rela (PMID 32741894)

The compound results in increased expression of mRNA:
- Bax, Casp3 (PMID 32741894)

Effects on cell and tissue processes:
- the compound results in increased DNA modification, in Testis (PMID 32741894)
- [the compound results in increased DNA modification] which results in increased abundance of 8-Hydroxy-2'-Deoxyguanosine, in Testis (PMID 32741894)
- the compound results in increased lipid oxidation, in Testis (PMID 32741894)
- [the compound results in increased lipid oxidation] which results in increased abundance of Malondialdehyde, in Testis (PMID 32741894)
- the compound results in increased negative regulation of flagellated sperm motility, in Semen (PMID 32741894)
- the compound results in increased negative regulation of superoxide dismutase activity, in Testis (PMID 32741894)
- the compound results in increased positive regulation of cell death, in Spermatozoa (PMID 32741894)
- the compound results in decreased spermatogenesis, in Testis (PMID 32741894)

Compound: lanthanum oxide (MeSH C103829)
